TCL1A: innate immunity interactions
Curated in InnateDB. Organism: Homo sapiens.

- AKT2 interacts with TCL1A (physical association). nuclear magnetic resonance, PMID 15169787; coimmunoprecipitation, T-lymphoblast, PMID 11707444; fluorescence polarization spectroscopy, PMID 15169787; x ray scattering, PMID 15169787; affinity chromatography technology, PMID 10983986; affinity chromatography technology, PMID 11707444
- AKT3 interacts with TCL1A (physical association). coimmunoprecipitation, T-lymphoblast, PMID 11707444; affinity chromatography technology, PMID 11707444
- FOS interacts with TCL1A (physical association; FOS dna). anti tag coimmunoprecipitation, epithelial cell, embryonic kidney cell line, PMID 19064921; affinity chromatography technology, PMID 19064921; anti bait coimmunoprecipitation, PMID 19064921
- TCL1A interacts with AKT1 (physical association). coimmunoprecipitation, kidney cell line, PMID 10716693; pull down, kidney cell line, PMID 10716693; coimmunoprecipitation, T-lymphoblast, PMID 11707444; affinity chromatography technology, PMID 12009899; affinity chromatography technology, PMID 10983986; affinity chromatography technology, PMID 11707444; two hybrid, PMID 25416956
- TCL1A interacts with Akt1 (physical association). anti tag coimmunoprecipitation, kidney cell line, PMID 10716693
- TCL1A interacts with EP300 (physical association). coimmunoprecipitation, lymphocyte, Burkitt lymphoma cell line, PMID 19064921; affinity chromatography technology, PMID 19064921; anti bait coimmunoprecipitation, PMID 19064921
- TCL1A interacts with JUN (physical association). coimmunoprecipitation, lymphocyte, Burkitt lymphoma cell line, PMID 19064921; affinity chromatography technology, PMID 19064921; anti bait coimmunoprecipitation, PMID 19064921
- TCL1A interacts with JUNB (physical association). anti tag coimmunoprecipitation, epithelial cell, embryonic kidney cell line, PMID 19064921; affinity chromatography technology, PMID 19064921; anti bait coimmunoprecipitation, PMID 19064921